Novel Integrative Genomics Approach for Associating GWAS Information with Intrinsic Subtypes of Breast Cancer
Novel Integrative Genomics Approach for Associating GWAS Information with Intrinsic Subtypes of Breast Cancer. Chindo Hicks, et al. Cancer Inform. 2013;12:125-142. PMC3663490, F5

Graphical representation of the ATM biological pathway and its crosstalk with other biological pathways (P53, BRCA1, NF-kB) involved in (DNA damage, repair, apoptosis, cell-cycle) which are enriched for SNPs associated with increased risk of developing breast cancer.Notes: Gene symbols in red font represent genes containing SNPs associated with an increased risk of developing breast cancer. Gene symbols in black font represent novel genes not reported in GWAS. Dual ring circles indicate complex regulation involving many genes. Lines and arrows indicate direction of regulation. Biological activities are indicated in the text mapped to rectangular shapes. Information on association of individual SNP-containing genes with individual subtypes of breast cancer is provided in Table B as supplementary material.

Candidate Homo sapiens genes, from OCR of the figure and alias matching: ATM, RAD50, MRE11, H2AX, MDC1, BRCA1, BID, CHEK1, BAAT, FANCD2, MDM2, BLM
